Withanolides
Rattus norvegicus, Comparative Toxicogenomics Database, MeSH D054358

Interactions in context:
- Withanolides inhibits the reaction [Doxorubicin results in increased expression of BCL2 protein] (PMID 17520333)
- Withanolides inhibits the reaction [Doxorubicin results in increased activity of MPO protein] (PMID 17520333)
